A glycan

[Properties]
Mass: 453.4 (Cer)
Composition: (Gal)1 (Neu5Ac)1 (Cer)1

[Classification]
Lipids > SP  Sphingolipids > SP06 Acidic glycosphingolipids > SP0601 Gangliosides

The glycan described above: GM4
KEGG glycan G00317
Also called: (Gal)1 (Neu5Ac)1 (Cer)1

[Comment]
Same as: C06128

[References]
Ideo H et al. Galectin-4 binds to sulfated glycosphingolipids and carcinoembryonic antigen in patches on the cell surface of human colon adenocarcinoma cells. J Biol Chem 280:4730-7 (2005) PMID:15546874
